Data on one enzyme class from the literature (BRENDA) (part 5 of 5)
Reaction: L-kynurenine + 2-oxoglutarate = 4-(2-aminophenyl)-2,4-dioxobutanoate + L-glutamate

Yoshida, Y.; Fujigaki, H.; Kato, K.; Yamazaki, K.; Fujigaki, S.; Kunisawa, K.; Yamamoto, Y.; Mouri, A.; Oda, A.; Nabeshima, T.; Saito, K. Selective and competitive inhibition of kynurenine aminotransferase 2 by glycyrrhizic acid and its analogues (2019), Sci. Rep., 9, 10243 .
Organisms: Homo sapiens
Natural substrates and products: L-kynurenine + 2-oxoglutarate -> kynurenic acid + L-glutamate + H2O
Cofactors: pyridoxal 5'-phosphate
Inhibitors (-): BFF-122; BFF-816; carbenoxolone (highly selective and competitive inhibitor for isoform KAT2); glycyrrhetinic acid (highly selective and competitive inhibitor for isoform KAT2); glycyrrhizic acid (highly selective and competitive inhibitor for isoform KAT2); PF-04859989; S-4-(ethylsulfonyl)benzoyl-L-alanine
IC50: 0.0039 mM for carbenoxolone (isoform KAT2, at pH 9.5 and 37°C); 0.00451 mM for glycyrrhizic acid (isoform KAT2, at pH 9.5 and 37°C); 0.00696 mM for glycyrrhetinic acid (isoform KAT2, at pH 9.5 and 37°C)
Application: medicine (isoform KAT2 is a therapeutic target for the management of schizophrenia)

Enzyme: EC 2.6.1.7: kynurenine-oxoglutarate transaminase.
Yoshida 2019, Protein: AADAT (Q8N5Z0)
Yoshida 2019, Names used: KAT2; kynurenine aminotransferase 2